ModelSEED biochemistry: EC 3.4.21

90 reactions.

RXN0-3201.c (rxn26040): H2O + cleaved-lipoprotein-signal-peptide <=> Peptides. EC 3.4.21.-; MetaCyc RXN0-3201; not balanced as written (CPDFORMERROR)
RXN0-3201.p (rxn26041): H2O + cleaved-lipoprotein-signal-peptide <=> Peptides. EC 3.4.21.-; MetaCyc RXN0-3201; not balanced as written (CPDFORMERROR); obsolete duplicate of rxn26040
unnamed reaction (rxn41404): H2O + Lipoprotein-signal-peptide <=> 2 Peptides-holder. EC 3.4.21.-; MetaCyc RXN0-3201; not balanced as written (CPDFORMERROR)
unnamed reaction (rxn43000): H2O + Fibrin <=> N-Terminal amino acid + Peptides-holder. EC 3.4.21.1, 3.4.21.2, 3.4.21.3, 3.4.21.7; MetaCyc 3.4.21.1-RXN, 3.4.21.2-RXN, 3.4.21.3-RXN, 3.4.21.4-RXN, 3.4.21.7-RXN
unnamed reaction (rxn40847): H2O + L-4-hydroxyphenylglycine-L-arginyl-D-4-hydroxyphenylglycine-L-seryl-L 4-hydroxyphenylglycine <=> D-4-hydroxyphenylglycine-L-seryl-L 4-hydroxyphenylglycine + L-4-hydroxyphenylglycine-L-arginine. EC 3.4.21.4; dG'0 -1.7 +/- 0.5 kcal/mol (eQuilibrator); MetaCyc RXN-17832
thrombofort (rxn18098): Fibrinogen <=> Fibrin + Fibrinopeptide-A + Fibrinopeptide-B. EC 3.4.21.5; MetaCyc 3.4.21.5-RXN; also called E thrombin; activated blood-coagulation factor II; beta-thrombin; blood-coagulation factor IIa; not balanced as written (CPDFORMERROR)
unnamed reaction (rxn42665): 2 H2O + Fibrinogen <=> Fibrin + Fibrinopeptide-A + Fibrinopeptide-B. EC 3.4.21.5; MetaCyc 3.4.21.5-RXN; not balanced as written (CPDFORMERROR)
unnamed reaction (rxn40672): H2O + Prothrombins <=> N-Terminal amino acid + Thrombins + Peptides-holder. EC 3.4.21.6, 3.4.21.60; MetaCyc 3.4.21.6-RXN, 3.4.21.60-RXN; not balanced as written (CPDFORMERROR)
plasmin (rxn18104): Fibrin <=> Peptides. EC 3.4.21.7; MetaCyc 3.4.21.7-RXN; also called actase; fibrinase; fibrinolysin; serum tryptase; not balanced as written (MI:C:-4/H:-5/N:-2/O:-2/R:-3|CI:-1)
enterokinase (rxn18117): H2O + TRYPSINOGENS <=> Peptides + trypsins. EC 3.4.21.9; MetaCyc 3.4.21.9-RXN; also called enteropeptidase; not balanced as written (CPDFORMERROR)
unnamed reaction (rxn46394): H2O + TRYPSINOGENS <=> Alpha-Trypsin-Chain-2 + Alpha-trypsin-chain-1. EC 3.4.21.9; MetaCyc 3.4.21.9-RXN
unnamed reaction (rxn40535): H2O + General-Protein-Substrates <=> H+ + 2 Peptides-holder. EC 3.4.21.10, 3.4.21.100, 3.4.21.102, 3.4.21.103, 3.4.21.106, 3.4.21.107, 3.4.21.108, 3.4.21.109, 3.4.21.112, 3.4.21.117, 3.4.21.118, 3.4.21.12, 3.4.21.19, 3.4.21.20, 3.4.21.25, 3.4.21.26, 3.4.21.34, 3.4.21.35, 3.4.21.36, 3.4.21.37, 3.4.21.39, 3.4.21.48, 3.4.21.49, 3.4.21.50, 3.4.21.53, 3.4.21.57, 3.4.21.59, 3.4.21.61, 3.4.21.62, 3.4.21.63, 3.4.21.64, 3.4.21.65, 3.4.21.66, 3.4.21.67, 3.4.21.70, 3.4.21.71, 3.4.21.76, 3.4.21.78, 3.4.21.79, 3.4.21.80, 3.4.21.81, 3.4.21.82, 3.4.21.90, 3.4.21.91, 3.4.21.92, 3.4.21.93, 3.4.21.94, 3.4.21.96, 3.4.21.97, 3.4.21.99, 3.4.22.1, 3.4.22.10, 3.4.22.15, 3.4.22.16, 3.4.22.2, 3.4.22.27, 3.4.22.3, 3.4.22.30, 3.4.22.31, 3.4.22.32, 3.4.22.33, 3.4.22.34, 3.4.22.35, 3.4.22.37, 3.4.22.38, 3.4.22.39, 3.4.22.41, 3.4.22.42, 3.4.22.43, 3.4.22.44, 3.4.22.46, 3.4.22.48, 3.4.22.50, 3.4.22.51, 3.4.22.6, 3.4.22.67, 3.4.22.7, 3.4.22.8, 3.4.23.1, 3.4.23.12, 3.4.23.16, 3.4.23.18, 3.4.23.19, 3.4.23.2, 3.4.23.20, 3.4.23.21, 3.4.23.22, 3.4.23.23, 3.4.23.24, 3.4.23.25, 3.4.23.26, 3.4.23.28, 3.4.23.29, 3.4.23.3, 3.4.23.30, 3.4.23.31, 3.4.23.32, 3.4.23.34, 3.4.23.40, 3.4.23.41, 3.4.23.42, 3.4.23.44, 3.4.23.47, 3.4.23.49, 3.4.23.5, 3.4.24.-, 3.4.24.1, 3.4.24.11, 3.4.24.12, 3.4.24.15, 3.4.24.17, 3.4.24.18, 3.4.24.20, 3.4.24.21, 3.4.24.22, 3.4.24.23, 3.4.24.24, 3.4.24.25, 3.4.24.27, 3.4.24.28, 3.4.24.29, 3.4.24.30, 3.4.24.31, 3.4.24.33, 3.4.24.34, 3.4.24.35, 3.4.24.36, 3.4.24.37, 3.4.24.38, 3.4.24.39, 3.4.24.40, 3.4.24.41, 3.4.24.42, 3.4.24.43, 3.4.24.44, 3.4.24.45, 3.4.24.46, 3.4.24.47, 3.4.24.48, 3.4.24.49, 3.4.24.50, 3.4.24.51, 3.4.24.52, 3.4.24.53, 3.4.24.54, 3.4.24.55, 3.4.24.6, 3.4.24.60, 3.4.24.61, 3.4.24.62, 3.4.24.63, 3.4.24.65, 3.4.24.66, 3.4.24.67, 3.4.24.69, 3.4.24.72, 3.4.24.73, 3.4.24.74, 3.4.24.76, 3.4.24.77, 3.4.24.78, 3.4.24.81, 3.4.24.83, 3.4.24.85, 3.4.25.1; MetaCyc 3.4.21.10-RXN, 3.4.21.100-RXN, 3.4.21.102-RXN, 3.4.21.106-RXN, 3.4.21.107-RXN, 3.4.21.108-RXN
cancer procoagulant (rxn18123): H2O + Factor-X <=> Factor-Xa. EC 3.4.21.21, 3.4.21.22, 3.4.22.26, 3.4.24.58; MetaCyc 3.4.21.21-RXN, 3.4.21.22-RXN, 3.4.22.26-RXN, 3.4.24.58-RXN; not balanced as written (CPDFORMERROR)
blood-coagulation factor IXa (rxn18090): Factor-X <=> Factor-Xa. EC 3.4.21.22; MetaCyc 3.4.21.21-RXN, 3.4.21.22-RXN, 3.4.24.58-RXN; also called activated Christmas factor; activated blood coagulation factor XI; activated blood-coagulation factor IX; autoprothrombin II; not balanced as written (CPDFORMERROR)
blood-coagulation factor XIa (rxn18091): Factor-IX <=> Factor-IXa. EC 3.4.21.27; MetaCyc 3.4.21.27-RXN, RXN-10791; also called activated blood-coagulation factor XI; activated plasma thromboplastin antecedent; coagulation factor XIa; not balanced as written (CPDFORMERROR)
unnamed reaction (rxn45116): H2O + Factor-IX <=> Factor-IXa. EC 3.4.21.27; MetaCyc 3.4.21.27-RXN, RXN-10791; not balanced as written (CPDFORMERROR)
brachyurin (rxn18092): H2O + Collagens <=> Peptides. EC 3.4.21.32; MetaCyc 3.4.21.32-RXN; also called Uca pugilator collagenolytic proteinase; crab protease I; crab protease II; not balanced as written (MI:C:-4/H:-7/N:-2/O:-4/R:-3|CI:-1)
prekallikrein activator (rxn18093): Factor-VII <=> Factor-VIIa. EC 3.4.21.38; MetaCyc 3.4.21.38-RXN; also called Hageman factor (activated); Hageman factor beta-fragment; Hageman factor fragment HFf; activated beta; not balanced as written (CPDFORMERROR)
prekallikrein activator (rxn21125): Factor-XI <=> Factor-XIa. EC 3.4.21.38; MetaCyc RXN-10789; also called Hageman factor (activated); Hageman factor beta-fragment; Hageman factor fragment HFf; activated beta; not balanced as written (CPDFORMERROR)
unnamed reaction (rxn44365): H2O + Factor-XI <=> Factor-XIa. EC 3.4.21.38; MetaCyc RXN-10789; not balanced as written (CPDFORMERROR)
activated complement C1r (rxn18094): H2O + complement-subcomponent-C1s <=> Activated-Complement-C1s. EC 3.4.21.41; MetaCyc 3.4.21.41-RXN; also called C1r esterase; complement subcomponent C1r; not balanced as written (CPDFORMERROR)
complement C3 convertase (rxn18095): Complement-5-alpha <=> Complement-5-alpha-prime + MONOMER-12980. EC 3.4.21.43; MetaCyc 3.4.21.43-RXN, 3.4.21.47-RXN; also called C3 convertase; C42; C423; C4b,2a; not balanced as written (CPDFORMERROR)
unnamed reaction (rxn41393): H2O + Complement-5-alpha <=> Complement-5-alpha-prime + MONOMER-12980. EC 3.4.21.43, 3.4.21.47; MetaCyc 3.4.21.47-RXN; not balanced as written (CPDFORMERROR)
complement C4b inactivator (rxn18096): H2O + C4b-Proteins <=> C4c-Proteins + C4d-Proteins. EC 3.4.21.45; MetaCyc 3.4.21.45-RXN; also called C3b inactivator; C3b/C4b inactivator; C3bINA; complement C3b inactivator; not balanced as written (CPDFORMERROR)
complement C4b inactivator (rxn23240): H2O + C3b-Proteins <=> C3c-Proteins + C3d-Proteins. EC 3.4.21.45; MetaCyc RXN-12909; also called C3b inactivator; C3b/C4b inactivator; C3bINA; complement C3b inactivator; not balanced as written (CPDFORMERROR)
complement factor D (rxn18097): H2O + complement-factor-B <=> complement-factor-Ba + complement-factor-bb. EC 3.4.21.46; MetaCyc 3.4.21.46-RXN; also called C3 proactivator convertase; factor D; factor D (complement); properdin factor D esterase; not balanced as written (CPDFORMERROR)
gamma-renin (rxn18099): H2O + Synthetic-Tetradecapeptide-Renins <=> Angiotensin I + Cleaved-Synthetic-Tetradeca-Renins. EC 3.4.21.54; MetaCyc 3.4.21.54-RXN; not balanced as written (CPDFORMERROR)
afaycytin (rxn18100): H2O + Fibrinogen <=> Fibrinopeptide-A + Fibrinopeptide-B. EC 3.4.21.55; MetaCyc 3.4.21.55-RXN; also called Bitis gabonica venom serine proteinase; gabonase; okinaxobin II; venombin AB; not balanced as written (CPDFORMERROR)
taipan activator (rxn18101): Prothrombins <=> 2 Peptides + Thrombins. EC 3.4.21.60; MetaCyc 3.4.21.6-RXN, 3.4.21.60-RXN; also called Oxyuranus scutellatus prothrombin-activating proteinase; scutelarin; not balanced as written (CPDFORMERROR)
unnamed reaction (rxn42646): H2O + plasminogen <=> Plasmins. EC 3.4.21.68, 3.4.21.73; MetaCyc 3.4.21.68-RXN, 3.4.21.73-RXN; not balanced as written (CPDFORMERROR)
autoprothrombin II-A (rxn18103): Factor-Va <=> Peptides. EC 3.4.21.69; MetaCyc 3.4.21.69-RXN; also called APC; GSAPC; activated blood coagulation factor XIV; activated protein C; not balanced as written (MI:C:-4/H:-5/N:-2/O:-3/R:-3|CI:-1)
autoprothrombin II-A (rxn21126): Factor-VIIIa <=> Peptides. EC 3.4.21.69; MetaCyc RXN-10790; also called APC; GSAPC; activated blood coagulation factor XIV; activated protein C; not balanced as written (MI:C:-4/H:-5/N:-2/O:-3/R:-3|CI:-1)
unnamed reaction (rxn43166): H2O + Factor-VIIIa <=> H+ + 2 Peptides-holder. EC 3.4.21.69; MetaCyc RXN-10790
IgA-specific serine endopeptidase (rxn18105): H2O + immunoglobulin-A <=> fragments-of-immunoglobulin-A. EC 3.4.21.72; MetaCyc 3.4.21.72-RXN; also called IgA protease; IgA proteinase; IgA-specific proteinase; immunoglobulin A protease; not balanced as written (CPDFORMERROR)
unnamed reaction (rxn48117): H2O + immunoglobulin-A <=> (nothing). EC 3.4.21.72; MetaCyc 3.4.21.72-RXN; not balanced as written (CPDFORMERROR)
cellular plasminogen activator (rxn18102): plasminogen <=> Plasmins. EC 3.4.21.73; MetaCyc 3.4.21.68-RXN, 3.4.21.73-RXN; also called abbokinase; double-chain urokinase-type plasminogen activator; two-chain urokinase-type plasminogen activator; u-PA; not balanced as written (CPDFORMERROR)
ancrod (rxn18106): Fibrinogen <=> Fibrinopeptide-A. EC 3.4.21.74; MetaCyc 3.4.21.74-RXN; also called (see also Comments); alpha-fibrinogenase; habutobin; venombin A; not balanced as written (CPDFORMERROR)
unnamed reaction (rxn46083): H2O + Fibrinogen <=> Fibrinopeptide-A. EC 3.4.21.74; MetaCyc 3.4.21.74-RXN; not balanced as written (CPDFORMERROR)
furin (rxn18107): protein-precursor <=> mature-protein. EC 3.4.21.75; MetaCyc 3.4.21.75-RXN; also called PACE; PC1; SPC3; dibasic processing enzyme; not balanced as written (CPDFORMERROR)
unnamed reaction (rxn41153): H2O + protein-precursor <=> mature-protein + Peptides-holder. EC 3.4.21.75; MetaCyc 3.4.21.75-RXN; not balanced as written (CPDFORMERROR)
alpha-seminoprotein (rxn18108): semenogelin-1 <=> fragments-of-semenogelin-1. EC 3.4.21.77; MetaCyc 3.4.21.77-RXN; also called P-30 antigen; antigen (human clone HPSA-1 prostate-specific protein moiety reduced); antigen PSA (human clone 5P1 protein moiety reduced); antigen PSA (human prostate-specific); not balanced as written (CPDFORMERROR)
unnamed reaction (rxn44952): H2O + semenogelin-1 <=> (nothing). EC 3.4.21.77; MetaCyc 3.4.21.77-RXN; not balanced as written (CPDFORMERROR)
unnamed reaction (rxn42199): H2O + OLIGOPEPTIDES <=> 2 Peptides-holder. EC 3.4.21.83, 3.4.24.16, 3.4.24.70; MetaCyc 3.4.21.83-RXN, 3.4.24.16-RXN, 3.4.24.70-RXN; not balanced as written (CPDFORMERROR)
limulus clotting factor C (rxn18110): LIMULUS-CLOTTING-FACTOR-B <=> Activated-Factor-B. EC 3.4.21.84; MetaCyc 3.4.21.84-RXN; also called factor C; limulus factor C; not balanced as written (CPDFORMERROR)
unnamed reaction (rxn47811): H2O + LIMULUS-CLOTTING-FACTOR-B <=> Activated-Factor-B + Peptides-holder. EC 3.4.21.84; MetaCyc 3.4.21.84-RXN; not balanced as written (CPDFORMERROR)
limulus clotting factor B (rxn18111): H2O + limulus-proclotting-enzyme <=> Active-Clotting-Enzyme. EC 3.4.21.85; MetaCyc 3.4.21.85-RXN; not balanced as written (CPDFORMERROR)
clotting enzyme (rxn18112): H2O + coagulogen <=> Coagulin + Peptides. EC 3.4.21.86; MetaCyc 3.4.21.86-RXN; also called limulus clotting enzyme; not balanced as written (CPDFORMERROR)
unnamed reaction (rxn41729): 2 H2O + coagulogen <=> Coagulin + 2 Peptides-holder. EC 3.4.21.86; MetaCyc 3.4.21.86-RXN; not balanced as written (CPDFORMERROR)
repressor LexA (rxn18114): repressor-LexA <=> Cleaved-Repressor-LexA. EC 3.4.21.88; MetaCyc 3.4.21.88-RXN; also called LexA repressor; not balanced as written (CPDFORMERROR)
unnamed reaction (rxn48339): H2O + repressor-LexA <=> Cleaved-Repressor-LexA. EC 3.4.21.88; MetaCyc 3.4.21.88-RXN; not balanced as written (CPDFORMERROR)
Escherichia coli leader peptidase (rxn18115): H2O + Peptides-with-Leader-Sequence <=> Leader-Sequences + Peptides. EC 3.4.21.89; MetaCyc 3.4.21.89-RXN; also called HOSP; PuIO prepilin peptidase; SPC; bacterial leader peptidase 1; not balanced as written (CPDFORMERROR)
Escherichia coli leader peptidase (rxn18116): H2O + Peptides-with-Leader-Sequence <=> Leader-Sequences + Peptides. EC 3.4.21.89; MetaCyc 3.4.21.89-RXN; also called HOSP; PuIO prepilin peptidase; SPC; bacterial leader peptidase 1; not balanced as written (CPDFORMERROR); obsolete duplicate of rxn18115
Bacterial leader peptidase I (rxn27560): Peptides-with-Leader-Sequence <=> Leader-Sequences. EC 3.4.21.89; also called Phage-procoat-leader peptidase; SPase I; Signal peptidase I; not balanced as written (CPDFORMERROR)
unnamed reaction (rxn41562): H2O + Peptides-with-Leader-Sequence <=> Leader-Sequences + Peptides-holder. EC 3.4.21.89; MetaCyc 3.4.21.89-RXN; not balanced as written (CPDFORMERROR)
RVV-V component (rxn18118): Factor-V <=> Factor-Va. EC 3.4.21.95; MetaCyc 3.4.21.95-RXN; also called Factor V-activating proteinase; snake venom factor V activator; not balanced as written (CPDFORMERROR)
unnamed reaction (rxn40692): H2O + Factor-V <=> Factor-Va. EC 3.4.21.95; MetaCyc 3.4.21.95-RXN; not balanced as written (CPDFORMERROR)
Cpro-2 (rxn18119): H2O + viral-precursor-polyprotein <=> viral-precursor-polyprotein-fragments. EC 3.4.21.98; MetaCyc 3.4.21.98-RXN; also called NS3-4A serine proteinase complex; hepacivirin; hepatitis C virus NS3 serine proteinase; not balanced as written (CPDFORMERROR)
unnamed reaction (rxn47979): 4 H2O + viral-precursor-polyprotein <=> 5 viral-precursor-polyprotein-fragments. EC 3.4.21.98; MetaCyc 3.4.21.98-RXN; not balanced as written (CPDFORMERROR)
sedolisin-B (rxn18078): H2O + Caseins <=> Peptides. EC 3.4.21.101; MetaCyc 3.4.21.101-RXN; also called Xanthomonas aspartic proteinase; xanthomonalisin; xanthomonapepsin; not balanced as written (MI:C:-4/H:-7/N:-2/O:-4/R:-3|CI:-1)
unnamed reaction (rxn41306): H2O + Caseins <=> H+ + 2 Peptides-holder. EC 3.4.21.101, 3.4.21.32, 3.4.22.52, 3.4.22.53, 3.4.22.54, 3.4.22.55, 3.4.22.56, 3.4.22.57, 3.4.22.58, 3.4.22.62, 3.4.22.63, 3.4.22.65, 3.4.23.4, 3.4.24.26, 3.4.24.56, 3.4.24.68; MetaCyc 3.4.21.101-RXN, 3.4.21.32-RXN, 3.4.22.52-RXN, 3.4.22.53-RXN, 3.4.22.54-RXN, 3.4.22.55-RXN
thermomycolin (rxn18029): General-Protein-Substrates <=> 2 Peptides. EC 3.4.21.102, 3.4.21.65, 3.4.21.92, 3.4.22.15, 3.4.23.49, 3.4.25.1; MetaCyc 3.4.11.15-RXN, 3.4.11.20-RXN, 3.4.11.21-RXN, 3.4.11.3-RXN, 3.4.11.6-RXN, 3.4.18.1-RXN; also called Aldrichina grahami cysteine proteinase; C-terminal processing peptidase; CtpA gene product (Synechocystis sp.); OmpT; not balanced as written (MI:C:-4/H:-5/N:-2/O:-3/R:-2|CI:-1)
C-terminal processing peptidase (rxn18079): General-Protein-Substrates <=> 2 Peptides. EC 3.4.21.102, 3.4.21.65, 3.4.21.92, 3.4.22.15, 3.4.23.49, 3.4.25.1; MetaCyc 3.4.11.15-RXN, 3.4.11.20-RXN, 3.4.11.21-RXN, 3.4.11.3-RXN, 3.4.11.6-RXN, 3.4.18.1-RXN; also called Aldrichina grahami cysteine proteinase; CtpA gene product (Synechocystis sp.); OmpT; Pla; not balanced as written (MI:C:-4/H:-5/N:-2/O:-3/R:-2|CI:-1); obsolete duplicate of rxn18029, rxn18113, rxn18121, rxn27561, rxn37979
omptin (rxn18113): General-Protein-Substrates <=> 2 Peptides. EC 3.4.21.102, 3.4.21.65, 3.4.21.92, 3.4.22.15, 3.4.23.49, 3.4.25.1; MetaCyc 3.4.11.15-RXN, 3.4.11.20-RXN, 3.4.11.21-RXN, 3.4.11.3-RXN, 3.4.11.6-RXN, 3.4.18.1-RXN; also called Aldrichina grahami cysteine proteinase; C-terminal processing peptidase; CtpA gene product (Synechocystis sp.); OmpT; not balanced as written (MI:C:-4/H:-5/N:-2/O:-3/R:-2|CI:-1); obsolete duplicate of rxn18029, rxn18079, rxn18121, rxn27561, rxn37979
cathepsin L (rxn18121): General-Protein-Substrates <=> 2 Peptides. EC 3.4.21.102, 3.4.21.65, 3.4.21.92, 3.4.22.15, 3.4.23.49, 3.4.25.1; MetaCyc 3.4.11.15-RXN, 3.4.11.20-RXN, 3.4.11.21-RXN, 3.4.11.3-RXN, 3.4.11.6-RXN, 3.4.18.1-RXN; also called Aldrichina grahami cysteine proteinase; C-terminal processing peptidase; CtpA gene product (Synechocystis sp.); OmpT; not balanced as written (MI:C:-4/H:-5/N:-2/O:-3/R:-2|CI:-1); obsolete duplicate of rxn18029, rxn18079, rxn18113, rxn27561, rxn37979
3.4.25.1-RXN.n (rxn27561): General-Protein-Substrates <=> 2 Peptides. EC 3.4.21.102, 3.4.21.65, 3.4.21.92, 3.4.22.15, 3.4.23.49, 3.4.25.1; MetaCyc 3.4.11.15-RXN, 3.4.11.20-RXN, 3.4.11.21-RXN, 3.4.11.3-RXN, 3.4.11.6-RXN, 3.4.18.1-RXN; also called Aldrichina grahami cysteine proteinase; C-terminal processing peptidase; CtpA gene product (Synechocystis sp.); OmpT; not balanced as written (MI:C:-4/H:-5/N:-2/O:-3/R:-2|CI:-1); obsolete duplicate of rxn18029, rxn18079, rxn18113, rxn18121, rxn37979
3.4.21.92-RXN.d (rxn37979): General-Protein-Substrates <=> 2 Peptides. EC 3.4.21.102, 3.4.21.65, 3.4.21.92, 3.4.22.15, 3.4.23.49, 3.4.25.1; MetaCyc 3.4.11.15-RXN, 3.4.11.20-RXN, 3.4.11.21-RXN, 3.4.11.3-RXN, 3.4.11.6-RXN, 3.4.18.1-RXN; also called Aldrichina grahami cysteine proteinase; C-terminal processing peptidase; CtpA gene product (Synechocystis sp.); OmpT; not balanced as written (MI:C:-4/H:-5/N:-2/O:-3/R:-2|CI:-1); obsolete duplicate of rxn18029, rxn18079, rxn18113, rxn18121, rxn27561
p100 (rxn18080): C4-Proteins <=> C4a-Proteins + C4b-Proteins. EC 3.4.21.104; MetaCyc 3.4.21.104-RXN, 3.4.21.42-RXN; also called MASP-2; MASP2; MBP-associated serine protease-2; mannan-binding lectin-associated serine peptidase 2; not balanced as written (CPDFORMERROR)
p100 (rxn24524): C2-Proteins <=> C2a-Proteins + C2b-Proteins. EC 3.4.21.104; MetaCyc RXN-7940, RXN-7943; also called MASP-2; MASP2; MBP-associated serine protease-2; mannan-binding lectin-associated serine peptidase 2; not balanced as written (CPDFORMERROR)
unnamed reaction (rxn41651): H2O + C4-Proteins <=> C4a-Proteins + C4b-Proteins. EC 3.4.21.104, 3.4.21.42; MetaCyc 3.4.21.104-RXN, 3.4.21.42-RXN; not balanced as written (CPDFORMERROR)
rhomboid protease (rxn18081): Type-1-transmemberane-domains <=> Cleaved-type-1-transmembrane-domains. EC 3.4.21.105; MetaCyc 3.4.21.105-RXN; not balanced as written (CPDFORMERROR)
unnamed reaction (rxn47253): H2O + Type-1-transmemberane-domains <=> Cleaved-type-1-transmembrane-domains. EC 3.4.21.105; MetaCyc 3.4.21.105-RXN; not balanced as written (CPDFORMERROR)
ScpB (rxn18082): MONOMER-12980 <=> MONOMER-12982. EC 3.4.21.110; MetaCyc 3.4.21.110-RXN; also called C5a peptidase; SCPA; ScpA; streptococcal C5a peptidase; not balanced as written (CPDFORMERROR)
unnamed reaction (rxn44876): H2O + MONOMER-12980 <=> MONOMER-12982. EC 3.4.21.110; MetaCyc 3.4.21.110-RXN; not balanced as written (CPDFORMERROR)
caldolysin (rxn18083): Hydrophobic-amino-acid-esters <=> 2 Non-polar-amino-acids. EC 3.4.21.111; MetaCyc 3.4.21.111-RXN; also called aqualysin 1; not balanced as written (CPDFORMERROR)
caldolysin (rxn25093): Aromatic-amino-acid-esters <=> 2 Aromatic-Amino-Acids. EC 3.4.21.111; MetaCyc RXN-8708; also called aqualysin 1; not balanced as written (CPDFORMERROR)
unnamed reaction (rxn43733): H2O + Aromatic-amino-acid-esters <=> 2 Aromatic-Amino-Acids. EC 3.4.21.111; MetaCyc RXN-8708; not balanced as written (CPDFORMERROR)
border disease virus NS3 endopeptidase (rxn18084): MONOMER-12970 <=> MONOMER-12971 + MONOMER-12972 + MONOMER-12973 + MONOMER-12974 + MONOMER-12975. EC 3.4.21.113; MetaCyc 3.4.21.113-RXN; also called BDV NS3 endopeptidase; BVDV NS3 endopeptidase; CSFV NS3 endopeptidase; bovine viral diarrhea virus NS3 endopeptidase; not balanced as written (CPDFORMERROR)
unnamed reaction (rxn48143): H2O + MONOMER-12970 <=> MONOMER-12971 + MONOMER-12972 + MONOMER-12973 + MONOMER-12974 + MONOMER-12975. EC 3.4.21.113; MetaCyc 3.4.21.113-RXN; not balanced as written (CPDFORMERROR)
equine arterivirus serine peptidase (rxn18085): MONOMER-12959 <=> MONOMER-12961 + MONOMER-12962 + MONOMER-12963 + MONOMER-12964 + MONOMER-12965 + MONOMER-12966 + MONOMER-12967 + MONOMER-12968. EC 3.4.21.114; MetaCyc 3.4.21.114-RXN; not balanced as written (CPDFORMERROR)
equine arterivirus serine peptidase (rxn25086): MONOMER-12960 <=> MONOMER-12965 + MONOMER-12966 + MONOMER-12967 + MONOMER-12968. EC 3.4.21.114; MetaCyc RXN-8706; not balanced as written (CPDFORMERROR)
unnamed reaction (rxn42759): H2O + MONOMER-12959 <=> MONOMER-12961 + MONOMER-12962 + MONOMER-12963 + MONOMER-12964 + MONOMER-12965 + MONOMER-12966 + MONOMER-12967 + MONOMER-12968. EC 3.4.21.114; MetaCyc 3.4.21.114-RXN; not balanced as written (CPDFORMERROR)
infectious pancreatic necrosis birnavirus Vp4 peptidase (rxn18086): MONOMER-12955 <=> MONOMER-12956 + MONOMER-12957 + MONOMER-12958. EC 3.4.21.115; MetaCyc 3.4.21.115-RXN; also called IPNV Vp4 peptidase; IPNV Vp4 protease; NS protease; NS-associated protease; not balanced as written (CPDFORMERROR)
unnamed reaction (rxn46174): H2O + MONOMER-12955 <=> MONOMER-12956 + MONOMER-12957 + MONOMER-12958. EC 3.4.21.115; MetaCyc 3.4.21.115-RXN; not balanced as written (CPDFORMERROR)
sporulation factor IV B protease (rxn18087): SpoIVB-peptidase-precursors <=> SpoIVB-peptidases. EC 3.4.21.116; MetaCyc 3.4.21.116-RXN; also called SpoIVB peptidase; not balanced as written (CPDFORMERROR)
unnamed reaction (rxn46718): H2O + SpoIVB-peptidase-precursors <=> SpoIVB-peptidases. EC 3.4.21.116; MetaCyc 3.4.21.116-RXN; not balanced as written (CPDFORMERROR)
mGK-13 (rxn18088): Renin-2-Precursors <=> Renin-2-heavy-chains + Renin-2-light-chains. EC 3.4.21.119; MetaCyc 3.4.21.119-RXN; also called KLK13; PRECE; PRECE-1; kallikrein 13; not balanced as written (CPDFORMERROR)
unnamed reaction (rxn46107): H2O + Renin-2-Precursors <=> Renin-2-heavy-chains + Renin-2-light-chains. EC 3.4.21.119; MetaCyc 3.4.21.119-RXN; not balanced as written (CPDFORMERROR)
oviductin (rxn18089): MONOMER-13622 <=> MONOMER-13623 + Peptides. EC 3.4.21.120; MetaCyc 3.4.21.120-RXN; also called oviductal protease; not balanced as written (CPDFORMERROR)
unnamed reaction (rxn43539): H2O + Egg-glycoprotein-Gp43 <=> Peptides-holder + Egg-glycoprotein-Gp41. EC 3.4.21.120; MetaCyc 3.4.21.120-RXN; not balanced as written (CPDFORMERROR)
unnamed reaction (rxn44503): H2O + Peptides-with-Lys-Arg-bond <=> N-Terminal amino acid + Peptide-with-C-terminal-Lysine-Arginine. EC 3.4.21.121; MetaCyc RXN-14342